DRG1: innate immunity interactions
Curated in InnateDB. Organism: Homo sapiens.

RWDD1 interacts with DRG1 (physical association). pull down, T cell, embryonic kidney cell line, PMID 16189514; affinity chromatography technology, PMID 16189514